MNXR97318: digeranyl-sn-glycerol-1-phospho-3'-sn-glycerol phosphatase

Reaction: 2,3-di-O-geranyl-sn-glycerol-1-phospho-3'-sn-glycerol phosphate (MNXM6671) + H2O (WATER) = 2,3-di-O-geranyl-sn-glycerol-1-phospho-3'-sn-glycerol (MNXM91856) + phosphate (MNXM9)
Not balanced or not checked.

The same reaction in each source database:
- BiGG DGGPGP: Phosphate + 2,3-di-O-geranyl-sn-glycerol-1-phospho-3'-sn-glycerol = H2O H2O + 2,3-di-O-geranyl-sn-glycerol-1-phospho-3'-sn-glycerol phosphate
- ModelSEED rxn10487 (digeranyl-sn-glycerol-1-phospho-3'-sn-glycerol phosphatase; DGGPGP): H2O + 2,3-di-O-geranyl-sn-glycerol-1-phospho-3'-sn-glycerol phosphate = Phosphate + 2,3-di-O-geranyl-sn-glycerol-1-phospho-3'-sn-glycerol
